Curated chemical-gene interactions, Comparative Toxicogenomics Database
Organism: Homo sapiens

Interactions in context:
- [the compound co-treated with fuzheng huayu] results in decreased expression of NLRP3 protein (PMID 37544346)

Effects on cell and tissue processes:
- [4-nitrobenzylthioinosine affects import across plasma membrane] which results in decreased uptake of the compound, in Placenta, Cell Line, Tumor (PMID 36801311)
- [4-nitrobenzylthioinosine affects import across plasma membrane] which results in decreased uptake of the compound, in Placenta, Microvilli (PMID 36801311)
- [Adenosine affects import across plasma membrane] which results in decreased uptake of the compound, in Placenta, Cell Line, Tumor (PMID 36801311)
- [Adenosine affects import across plasma membrane] which results in decreased uptake of the compound, in Placenta, Microvilli (PMID 36801311)
- [Uridine affects import across plasma membrane] which results in decreased uptake of the compound, in Placenta, Cell Line, Tumor (PMID 36801311)
- the compound results in increased negative regulation of viral genome replication, in Hep G2 Cells (PMID 32687838)
- the compound results in increased positive regulation of viral translation, in Hep G2 Cells (PMID 32687838)
- [the compound results in increased positive regulation of viral translation] which results in increased secretion of Hepatitis B Surface Antigens, in Hep G2 Cells (PMID 32687838)
- the compound results in decreased viral DNA genome replication, in Hep G2 Cells (PMID 32687838)

Compound: entecavir (MeSH C413685)
